Decoding the Molecular Network that Drives Hypocotyl Elongation
Decoding the Molecular Network that Drives Hypocotyl Elongation. Kathleen L. Farquharson. Plant Cell. 2016 Sep;28(9):1994-1995. PMC5059814, F1

Revised model of the molecular network underlying hypocotyl elongation. TCP-mediated developmental signals and PHYTOCHROME-INTERACTING FACTOR (PIF)-mediated environmental signals converge at the level of YUC-dependent auxin synthesis to regulate a common pathway that promotes cell expansion in the hypocotyl. It was previously shown that TCP4 induces LOX genes that encode key enzymes involved in the biosynthesis of jasmonic acid (), the phytohormone that promotes YUC transcription (), and that PIF4 regulates temperature-induced hypocotyl elongation by directly activating YUC8 (). Red arrows, direct transcriptional activation; black arrows, downstream effects; reversible arrows, protein/protein interactions; T-bar, repression. (Adapted from Challa et al. [2016], Figure 8B.)

Text mining of the figure suggests these Homo sapiens genes: ARF6
